A biochemical reaction

Equation
H2O + G00171 <=> D-Glucose + G00010

Compounds
* H2O (C00001, H2O)
* D-Glucose (C00031, C6H12O6)

Pathways
* N-Glycan biosynthesis (map00510)
* Metabolic pathways (map01100)

Modules
* N-glycan precursor trimming (M00073)
* N-glycan biosynthesis, high-mannose type (M00074)

The reaction described above: Glc2Man9GlcNAc2-[protein] 3-alpha-glucohydrolase (configuration-inverting)
KEGG reaction R05980

Enzymes
* mannosyl-oligosaccharide alpha-1,3-glucosidase (EC 3.2.1.207)

Orthologs
* mannosyl-oligosaccharide alpha-1,3-glucosidase (GANAB, K05546): human GANAB; budding yeast ROT2; Arabidopsis RSW3

Cross-references
* RHEA: 55999
